hydroxysqualene dehydroxylase
Rhea reaction RHEA:49088

Enzyme classification: EC 1.17.8.1, hydroxysqualene dehydroxylase
Equation: squalene + FAD + H2O + H(+) = hydroxysqualene + FADH2
Participants:
- squalene: CHEBI:15440; formula C30H50, charge 0; SMILES CC(C)=CCC/C(C)=C/CC/C(C)=C/CC/C=C(\C)CC/C=C(\C)CCC=C(C)C
- FAD [FAD(3−)]: CHEBI:57692; formula C27H30N9O15P2, charge -3; SMILES Cc1cc2nc3c(=O)[n-]c(=O)nc-3n(C[C@H](O)[C@H](O)[C@H](O)COP(=O)([O-])OP(=O)([O-])OC[C@H]3O[C@@H](n4cnc5c(N)ncnc54)[C@H](O)[C@@H]3O)c2cc1C
- H2O [water]: CHEBI:15377; formula H2O, charge 0; SMILES O
- H(+) [hydron]: CHEBI:15378; formula H, charge 1; SMILES [H+]
- hydroxysqualene [(R)-12-hydroxysqualene]: CHEBI:88123; formula C30H50O, charge 0; SMILES CC(C)=CCC/C(C)=C/CC/C(C)=C/C[C@@H](O)/C=C(\C)CC/C=C(\C)CCC=C(C)C
- FADH2 [FADH2(2−)]: CHEBI:58307; formula C27H33N9O15P2, charge -2; SMILES Cc1cc2c(cc1C)N(C[C@H](O)[C@H](O)[C@H](O)COP(=O)([O-])OP(=O)([O-])OC[C@H]1O[C@@H](n3cnc4c(N)ncnc43)[C@H](O)[C@@H]1O)c1[nH]c(=O)[nH]c(=O)c1N2
Reaction SMILES (left to right): CC(C)=CCC/C(C)=C/CC/C(C)=C/CC/C=C(\C)CC/C=C(\C)CCC=C(C)C.CC1=CC2=C(C=C1C)N(C[C@H](O)[C@H](O)[C@H](O)COP(=O)([O-])OP(=O)([O-])OC[C@H]1O[C@@H](N3C=NC4=C3N=CN=C4N)[C@H](O)[C@@H]1O)C1=NC(=O)[N-]C(=O)C1=N2.[H]O[H].[H+]>>CC(C)=CCC/C(C)=C/CC/C(C)=C/C[C@@H](O)/C=C(\C)CC/C=C(\C)CCC=C(C)C.CC1=CC2=C(C=C1C)N(C[C@H](O)[C@H](O)[C@H](O)COP(=O)([O-])OP(=O)([O-])OC[C@H]1O[C@@H](N3C=NC4=C3N=CN=C4N)[C@H](O)[C@@H]1O)C1=C(N2)C(=O)NC(=O)N1
Status: approved, chemically balanced.
Cross-references: MetaCyc RXN-17128; KEGG R11401

Enzymes curated in Swiss-Prot (3 proteins, 3 organisms):
- Rhodopseudomonas palustris (strain ATCC BAA-98 / CGA009): hpnE, Hydroxysqualene dehydroxylase (Q6N3F3; experimental; PMID:26258173)
- Zymomonas mobilis subsp. mobilis (strain ATCC 31821 / ZM4 / CP4): hpnE, Hydroxysqualene dehydroxylase (Q5NP65; experimental; PMID:26258173)
- Sinorhizobium fredii (strain NBRC 101917 / NGR234): NGR_a00450, Hydroxysqualene dehydroxylase (P55349; by similarity)

Literature: PMID:26258173
